Pathway figure: Polarization of migrating cortical neurons by Rap1 and N-cadherin
Paper: Polarization of migrating cortical neurons by Rap1 and N-cadherin. Yves Jossin. Small GTPases. 2011 Nov 1;2(6):322-328. PMC3337162, F2
Candidate Homo sapiens genes, from OCR of the figure and alias matching: RALGDS, VAV2, RALA, RAC1, RALB, CDC42, IQGAP1, RALBP1
Candidate Mus musculus genes, from OCR of the figure and alias matching: Ralgds, Vav2, Rala, Rac1, Ralb, Cdc42, Iqgap1, Ralbp1

Caption: Figure 2. Regulation of cadherins by Rap1 and other downstream small GTPases. Rap1 induces adherens junction formation by stabilizing cadherins at the plasma membrane. Maintenance of cadherins at junctions can take the form of increased exocytosis, decreased endocytosis, increased recycling at the plasma membrane or remodeling of the actin cytoskeleton underneath the junctions. Those functions can be accomplished by the activation of different pathways downstream of Rap1 such as signals involving the small GTPases Ral, Rac, Cdc42 or Rab11. Rap1 also inhibits the targeting of cadherins for degradation through an AF6/p120-catenin pathway. Activation of Rap1 depends on specific GEFs such as PDZ-GEF or C3G that are recruited by cadherin clustering or by other signals.
